Anaplerotic, CCM, CAM in an organism that the file does not name
Subsystem of OptFlux repository model iJK849, a genome-scale metabolic model of an organism that the file does not name. It holds 1 reaction.

reaction | equation | compartment | EC | gene rule | PMID
NAD malic enzyme | mal + NAD+ -> pyr + CO2 + NADH + H+ | mitochondrion | 1.1.1.38, 1.1.1.39 | - | -